EC 1.14.12.9: 4-chlorophenylacetate 3,4-dioxygenase

Reaction catalysed:
- 4-chlorophenylacetate + NADH + O2 = 3,4-dihydroxyphenylacetate + chloride + NAD(+)
Comments:
- A system, containing a reductase and an iron-sulfur oxygenase, and no independent ferredoxin.
- Also acts on 4-bromophenyl acetate.
- Formerly EC 1.13.99.4.
Class: Oxidoreductases (EC 1.-.-.-) > Acting on paired donors, with incorporation or reduction of molecular oxygen. The oxygen incorporated need not be derived from O2 (EC 1.14.-.-) > With NADH or NADPH as one donor, and incorporation of two atoms of oxygen into one donor (EC 1.14.12.-)
Rhea reactions: 4-chlorophenylacetate + NADH + O2 = 3,4-dihydroxyphenylacetate + chloride + NAD(+) (RHEA:14689)
